Organism: Homo sapiens

Regulation collected from pathway and interaction resources:
- GAL (Galanin peptides) acts on [this gene product] [CellTalkDB, Cellinker, EMBRACE, Fantom5, HPRD, Ramilowski2015, connectomeDB2020, iTALK; PMID 15111018]

Intercellular roles and location: cell surface, extracellular, intracellular, plasma membrane, plasma membrane transmembrane, receptor, transmembrane

Target: GPR151
Identifier: Q8TDV0
Protein name: G protein-coupled receptor 151